Published model iMP429_fixed: Arginine and proline metabolism
Organism: an organism that the file does not name
14 reactions and 12 genes.
The model file names no subsystems; reactions are grouped by the subsystem or pathway that their identifiers have in BiGG, VMH, KEGG or MetaCyc, so a group may be only a fragment of its pathway.

1. acetylglutamate kinase (ACGK), EC 2.7.2.8
   N-Acetyl-L-glutamate + ATP(4-) -> N-Acetyl-L-glutamyl 5-phosphate + ADP  (cytosol)
   Genes: stu0466

2. N acetyl g glutamyl phosphate reductase (AGPR), EC 1.2.1.38
   N-Acetyl-L-glutamate 5-semialdehyde + NADP+ + phosphate <-> N-Acetyl-L-glutamyl 5-phosphate + H+ + NADPH  (cytosol)
   Genes: stu0464

3. acetylornithine transaminase (ACOTA), EC 2.6.1.11
   N2-Acetyl-L-ornithine + 2-Oxoglutarate <-> N-Acetyl-L-glutamate 5-semialdehyde + L-Glutamate  (cytosol)
   Genes: stu0467

4. glutamate 5 kinase (GLU5K), EC 2.7.2.11
   ATP(4-) + L-Glutamate -> ADP + L-Glutamate 5-phosphate  (cytosol)
   Genes: stu1711

5. glutamate 5 semialdehyde dehydrogenase (G5SD), EC 1.2.1.41
   L-Glutamate 5-phosphate + H+ + NADPH -> L-Glutamate 5-semialdehyde + NADP+ + phosphate  (cytosol)
   Genes: stu1710

6. L glutamate 5 semialdehyde dehydratase spontaneous (G5SADs)
   L-Glutamate 5-semialdehyde <-> 1-Pyrroline-5-carboxylate + H2O + H+  (cytosol)

7. agmatinase (AGMT), EC 3.5.3.11
   Agmatine + H2O -> Putrescine + Urea  (cytosol)
   Genes: stu0921

8. carbamoyl phosphate synthase glutamine hydrolysing (CBPS), EC 6.3.5.5
   2 ATP(4-) + L-Glutamine + H2O + Bicarbonate -> 2 ADP + Carbamoyl phosphate + L-Glutamate + 2 H+ + phosphate  (cytosol)
   Genes: stu0526 and stu0527

9. ornithine carbamoyltransferase (OCBT), EC 2.1.3.3
   Carbamoyl phosphate + Ornithine <-> L-Citrulline + H+ + phosphate  (cytosol)
   Genes: stu0603

10. argininosuccinate synthase (ARGSS), EC 6.3.4.5
   L-Aspartate + ATP(4-) + L-Citrulline -> AMP + N(omega)-(L-Arginino)succinate + H+ + Diphosphate  (cytosol)
   Genes: stu1813

11. argininosuccinate lyase (ARGSL), EC 4.3.2.1
   N(omega)-(L-Arginino)succinate <-> L-Arginine + Fumarate  (cytosol)
   Genes: stu1812

12. methylthioadenosine nucleosidase (MTAN), EC 3.2.2.16, 3.2.2.9
   5-Methylthioadenosine + H2O -> 5-Methylthio-D-ribose + Adenine  (cytosol)
   Genes: stu0566

13. succinate semialdehyde dehydrogenase NAD (SSALx), EC 1.2.1.16, 1.2.1.24
   H2O + NAD+ + Succinic semialdehyde -> 2 H+ + NADH + Succinate  (cytosol)

14. succinate semialdehyde dehydrogenase NADP (SSALy), EC 1.2.1.16, 1.2.1.79
   H2O + NADP+ + Succinic semialdehyde -> 2 H+ + NADPH + Succinate  (cytosol)

Genes: stu0466, stu0467, stu0921, stu0464, stu1812, stu1813, stu0526, stu0527, stu1710, stu1711, stu0566, stu0603